Organism: Homo sapiens
Source: CollecTRI2
Regulator class: transcription cofactor
Content: signed links from curated resources and from text mining of abstracts (ExTRI2); counts in brackets are statements of an increase or a decrease

Activated targets (2):
- NFATC1 (nuclear factor of activated T cells 1): ExTRI2; PMID 17092936
- GADD45A (growth arrest and DNA damage inducible alpha): ExTRI2; PMID 32754438

Repressed targets (2):
- HIF1A (hypoxia inducible factor 1 subunit alpha): ExTRI2, TRRUST (0 up, 6 down); PMID 22286099, 29033184, 30948460
- YAP1 (Yes1 associated transcriptional regulator): ExTRI2 (1 up, 2 down); PMID 29440237, 30349368, 35039611, 25127217

Targets with no sign in the literature, given a positive sign by the database's default rules (1):
- DDX6 (DEAD-box helicase 6): ExTRI2; PMID 28683311

Regulator: LIMD1 (LIM domain containing 1)
